Pentose phosphate pathway in Staphylococcus aureus (strain MRSA252)

Class: Carbohydrate degradation

Member: Transketolase, gene tkt (SAR1352), UniProt Q6GH64, EC 2.2.1.1
  D-sedoheptulose 7-phosphate + D-glyceraldehyde 3-phosphate = aldehydo-D-ribose 5-phosphate + D-xylulose 5-phosphate [RHEA:10508]
  Cofactors: Mg(2+), Ca(2+), Mn(2+), Co(2+), thiamine diphosphate
  Function: Catalyzes the transfer of a two-carbon ketol group from a ketose donor to an aldose acceptor, via a covalent intermediate with the cofactor thiamine pyrophosphate (By similarity). Thus, catalyzes the reversible transfer of a two-carbon ketol group from sedoheptulose-7-phosphate to glyceraldehyde-3-phosphate, producing xylulose-5-phosphate and ribose-5-phosphate (By similarity).
  Evidence for the pathway: curator inference

Sub-pathway: D-ribose 5-phosphate from D-ribulose 5-phosphate (non-oxidative stage)
Step 1 of 1: Ribose-5-phosphate isomerase A, gene rpiA (SAR2422), UniProt Q6GE99, EC 5.3.1.6
  aldehydo-D-ribose 5-phosphate = D-ribulose 5-phosphate [RHEA:14657]
  Function: Catalyzes the reversible conversion of ribose-5-phosphate to ribulose 5-phosphate.
  Evidence for the pathway: by sequence model

Sub-pathway: D-ribulose 5-phosphate from D-glucose 6-phosphate (oxidative stage)
Step 3 of 3: 6-phosphogluconate dehydrogenase, decarboxylating, gene gnd (SAR1589), UniProt Q6GGI7, EC 1.1.1.44
  6-phospho-D-gluconate + NADP(+) = D-ribulose 5-phosphate + CO2 + NADPH [RHEA:10116]
  Evidence for the pathway: by similarity
